1-Alkyl-sn-glycerol-3-phosphates (cpd21772) in ModelSEED biochemistry

formula C4H8O6PR, charge -2; SMILES *COC[C@@H](O)COP(=O)([O-])[O-]

Synonyms: 1-O-alkyl-sn-glycerol 3-phosphate; a 1-alkyl-sn-glycerol 3-phosphate

MetaCyc 1-Alkyl-sn-glycerol-3-phosphates

Formed in:
- H2O + 1-Alkyl-sn-glycero-3-phosphoethanolamine <=> H+ + Aminoethanol + 1-Alkyl-sn-glycerol-3-phosphates (rxn17874, EC 3.1.4.39)
- ATP + 1-Alkyl-sn-glycerol <=> ADP + H+ + 1-Alkyl-sn-glycerol-3-phosphates (rxn19137, EC 2.7.1.93)
Consumed in:
- Acetyl-CoA + 1-Alkyl-sn-glycerol-3-phosphates <=> CoA + 1-Alkyl-2-acetyl-sn-glycero-3-phosphates (rxn17449, EC 2.3.1.105)
- NADP + 1-Alkyl-sn-glycerol-3-phosphates <=> NADPH + H+ + 1-alkyl-glycerone 3-phosphate (rxn59013)
- 1-Alkyl-sn-glycerol-3-phosphates + ACYL-COA <=> CoA + 1-Alkyl-2-acyl-glycerol-3-phosphate (rxn60074)